Organism: Homo sapiens
Source: UniProt keyword, keyword

Members (30):
- ASIC1, ASIC2, ASIC3, ASIC4, ASIC5, CNGA1, CNGA3, CNGB1, HCN1, HCN2, HCN3, HCN4, KCNK3, KCNK9, NALCN, SCN10A, SCN11A, SCN1A, SCN2A, SCN3A, SCN3B, SCN4A, SCN5A, SCN8A, SCN9A, SCNN1A, SCNN1B, SCNN1D, SCNN1G, TRPM2

Category: Sodium channel